HNRNPM: pathway-derived functional interactions
Reactome functional interaction network. Organism: Homo sapiens.

HNRNPM acts on [catalysis, same complex, shared input] ACIN1, AQR, BCAS2, BUD13, BUD31, C9ORF78, CACTIN, CASC3, CCAR1, CCDC12, CDC40, CDC5L, CHERP, CRNKL1, CTNNBL1, CWC15, CWC22, CWC25, CWC27, DDX41, DDX42, DDX46, DHX16, DHX35, DHX38, DHX8, DNAJC8, EIF4A3, FAM32A, FAM50A, GPATCH1, GPKOW, HSPA8, ISY1, LENG1, MAGOH, MAGOHB, MFAP1, NKAP, NSRP1, PHF5A, PLRG1, PNN, PPIE, PPIG, PPIL1, PPIL2, PPIL3, PPIL4, PPP1R8, PPWD1, PRCC, PRKRIP1, PRPF18, PRPF19, PRPF38A, PUF60, RBM17, RBM22, RBM5, RBM8A, RBMX2, RNF113A, RNPS1, SAP18, SDE2, SF3A1, SF3A2, SF3A3, SF3B1, SF3B2, SF3B3, SF3B4, SF3B5, SF3B6, SLU7, SMNDC1, SNIP1, SNRPA1, SNRPB2, SNRPN, SNW1, STEEP1, SYF2, TCERG1, U2SURP, UBL5, UPF3B, WBP4, WDR70, XAB2, YJU2, ZMAT2, ZNF830.
HNRNPM acts on [catalysis, shared input] CWF19L2, GCFC2, TFIP11.
HNRNPM acts on and is acted on by [catalysis, same complex, shared input] DHX15, PQBP1, SNRPB, SNRPD1, SNRPD2, SNRPD3, SNRPE, SNRPF, SNRPG, WBP11.
HNRNPM is functionally linked, without direction, to [activation, inhibition, same complex, shared input] GTF2F1, GTF2F2, NCBP1, NCBP2, POLR2A, POLR2B, POLR2C, POLR2D, POLR2E, POLR2F, POLR2G, POLR2H, POLR2I, POLR2J, POLR2K, POLR2L.
HNRNPM is functionally linked, without direction, to [activation, inhibition, same complex] HNRNPA1, PTBP1.
HNRNPM is functionally linked, without direction, to [same complex, shared input] ALYREF, DDX23, DDX39B, DDX5, DHX9, EFTUD2, ESRP1, ESRP2, HNRNPF, HNRNPH1, HTATSF1, IK, LSM2, LSM3, LSM4, LSM5, LSM6, LSM7, LSM8, LUC7L3, MTREX, PPIH, PRP4K, PRPF3, PRPF31, PRPF4, PRPF40A, PRPF6, PRPF8, RBFOX2, RBM25, RBM39, RBM42, RBM7, SART1, SF1, SMU1, SNRNP200, SNRNP27, SNRNP40, SNRNP70, SNRPA, SNRPC, SNU13, SRRM1, SRRM2, SRRT, SUGP1, TIA1, TIAL1, TXNL4A, U2AF1, U2AF1L4, U2AF2, USP39.
HNRNPM is functionally linked, without direction, to [same complex] CD2BP2, CLP1, CPSF1, CPSF2, CPSF3, CPSF4, CPSF6, CPSF7, CSTF1, CSTF2, CSTF2T, CSTF3, ELAVL1, ELAVL2, FIP1L1, FUS, HNRNPA0, HNRNPA2B1, HNRNPA3, HNRNPC, HNRNPD, HNRNPH2, HNRNPK, HNRNPL, HNRNPR, HNRNPU, HNRNPUL1, NUDT21, PABPN1, PAPOLA, PCBP1, PCBP2, PCF11, RBMX, SRSF1, SRSF11, SRSF2, SRSF3, SRSF4, SRSF5, SRSF6, SRSF7, SRSF9, SYMPK, WDR33, YBX1.